Pathway figure: Simplified TGFB signaling pathways
Paper: Transforming Growth Factor-β in the Gastrointestinal and Hepatic Tumor Microenvironment. BHAGELU RAM ACHYUT, et al. Gastroenterology. 2011 Oct;141(4):1167-1178. PMC6644047, F1
Text mining of the figure suggests these Homo sapiens genes: NODAL, SMAD7, SMAD2, RHOA, SMAD3, SMAD4, MTOR, MYC, CDK6, CDK4, CDK2

Caption: Simplified TGF-β signaling pathways. TGF-β, a multifunctional cytokine, signals through TGF-β receptors. Canonical signaling goes through phosphorylation of Smad2 and Smad3, which then combine with Smad4 to enter into the nucleus. TGF-β mediates growth inhibition mainly through this pathway. Smad7 negatively regulates this pathway through inhibition of Smad2 and Smad3 phosphorylation. TGF-β binding to its receptors also activates noncanonical signaling pathways such as mitogen-activated protein kinase and PI3 kinase pathways, as well as small guanosine triphosphatase. These pathways are implicated in EMT, tumor cell motility, and migration. cyD, cyclin D; cyE, cyclin E; GSK3, glycogen synthase kinase 3; MEKK1, mitogen-activated protein kinase kinase kinase 1; MKK4, mitogen-activated protein kinase kinase 4; MLK3, mixed lineage kinase 3; mTOR, mammalian target of rapamycin; myc, myelocytomatosis oncogene; PI3K, phosphatidylinositol 3-kinases; Rb, retinoblastoma; RhoA, ras homolog gene family, member A; ROCK, rho-associated protein kinase; TAK1, transforming growth factor β–activated kinase 1.
